GSTK1: pathway-derived functional interactions
Reactome functional interaction network. Organism: Homo sapiens.

GSTK1 is functionally linked, without direction, to [same complex, shared input] PEX10, PEX12, PEX13, PEX14, PEX2, PEX5.